Relations of Homo sapiens GSTT2 in Comparative Toxicogenomics Database, through Pathway Commons

GSTT2 is affected by 17beta-estradiol [PMID 17982697, 31119341]; Acetylglucosamine [PMID 18047607]; Lactic Acid [PMID 30851411]; aflatoxin B1 [PMID 21641981, 27153756]; benzo[a]pyrene [PMID 15034205, 21714911]; bosentan [PMID 29761207]; copper(II) sulfate [PMID 19549813]; hydralazine [PMID 17183730]; mifepristone [PMID 17584828]; niclosamide [PMID 36318118]; paracetamol [PMID 26690555]; paraoxon [PMID 24486155]; parathion [PMID 17982697, 34813904]; sarin [PMID 19522546]; sunitinib [PMID 31533062]; valproic acid [PMID 17183730, 29154799].